Candidate Homo sapiens genes, from OCR of the figure and alias matching: CHUK, IKBKB, ATP8A2, IL1A, IL1B, CD40, ARHGEF7, ASCC1, H3P40, NFKBIA, RELA, SYT1, GORASP1, WNK1, NFKB1, NLRP3

Caption: Propofol drives POCD via three coupled mechanisms: ① Activating NF-κB and NLRP3 pathways to induce neuronal apoptosis and cognitive impairment; ② Inhibiting mitochondrial respiratory chain complexes I/II, reducing ATP production and enhancing oxidative stress (exacerbated in the elderly with high mitochondrial DNA mutation burden); ③ Ca2+ signaling through Piezo1 channels suppresses mitophagy, forming a vicious cycle with mitochondrial toxicity to synergistically promote POCD
Paper: Advances in research on propofol-induced postoperative cognitive dysfunction via Piezo channels. Han Xue, et al. Front Mol Neurosci. 2025;18(NA). PMC12497585, F3
Pathway figure: Advances in research on propofol-induced postoperative cognitive dysfunction via Piezo channels
